# T-box(Leu) regulon

Organism: Lactobacillus sakei subsp. sakei 23K
Source: RegPrecise 3
Regulator type: RNA regulatory element
Size: 1 genes in 1 operons
Method: comparative genomics reconstruction; positions are relative to the first gene's start codon

Regulated operons:
Operon leuS
  Element: TTATTTAACGTTGAG... at -311 (score 118.2)
  leuS (LSA1436): Leucyl-tRNA synthetase (EC 6.1.1.4)

Biological process: Amino acid metabolism
Effector: Leu-tRNA
Regulator family: RF00230
Regulog: T-box(Leu) - Lactobacillaceae
